# Carbazole
KEGG compound C08060
Also called: 9H-Carbazole

## Properties
- Formula: C12H9N
- Exact mass: 167.0735
- Mol weight: 167.21

## Reactions
- Carbazole + Oxygen + NADH + H+ <=> 2'-Aminobiphenyl-2,3-diol + NAD+ (R05414, EC 1.14.12.22)
- Carbazole + NADPH + H+ + Oxygen <=> 2'-Aminobiphenyl-2,3-diol + NADP+ (R09512, EC 1.14.12.22)

## Pathways
- Dioxin degradation (map00621)
- Metabolic pathways (map01100)
- Microbial metabolism in diverse environments (map01120)
- Degradation of aromatic compounds (map01220)

## Modules
- Carbazole degradation, carbazole => 2-oxopent-4-enoate + anthranilate (M00544)

## Cross-references
- CAS: 86-74-8
- PubChem: 10260
- ChEBI: 27543 3391
- KNApSAcK: C00024693
- PDB-CCD: 9CA[PDBj]
- NIKKAJI: J3.896B
